# LacI family transcriptional regulator, gluconate utilization system Gnt-I transcriptional repressor
KEGG ortholog K06145
Symbol: gntR

Functional classification:
* KEGG Orthology (KO) > Brite Hierarchies > Protein families: genetic information processing > Transcription factors
* Transcription factors > Prokaryotic type > Helix-turn-helix > LacI family

Genes in model organisms:
* Escherichia coli K-12 MG1655: gntR
* Pseudomonas aeruginosa PAO1: gntR

Cross-references:
* COG: COG1609

References:
* Izu H et al. Gene organization and transcriptional regulation of the gntRKU operon involved in gluconate uptake and catabolism of Escherichia coli. J Mol Biol 267:778-93 (1997) PMID:9135111
